Organism: Homo sapiens
Source: CORUM
Cell line: HEK293 cells; LNCaP cells
Purification: coimmunoprecipitation
Reference: PMID 11322786

Subunits (2):
- AR (androgen receptor): Androgen receptor
- STAT3 (signal transducer and activator of transcription 3): Signal transducer and activator of transcription 3

Complex: AR-STAT3 complex
Signal transducer and activator of transcription (STAT)-3 can bind the androgen receptor (AR) and enhance AR transactivation. STAT3 has been described to stimulate the transcriptional activity of the AR in a hormone-dependent manner acting synergistically with SRC-1, P/CAF, CBP, and SRC-2. Conversely, DHT-induced AR activity is increased by IL-6, a cytokine activating and signaling through STAT3. In addition, association of the AR with STAT3 enhances the activity of STAT3 (PMID: 17940184).
Functions: nucleus; response to testosterone; positive regulation of DNA-templated transcription; cellular response to steroid hormone stimulus
Drugs: Using coimmunoprecipitation and luciferase reporter gene experiments, it was shown that (the non-FDA approved drug) dihydrotestosterone (DHT) increases the formation and activity of the AR-STAT3 complex (PMID: 11322786). Conversely, the AR antagonist flutamide inhibits the activity of the AR-STAT3 complex.
